MNXR157451: Ferritin iron-storage complex

Reaction: 4 [FeO(OH)] monomer = 4 Fe(2+) + O2 + 6 H2O
Not balanced or not checked.
Compounds:
- [FeO(OH)] monomer (MNXM1092970; biggM:fe2ohm)
- Fe(2+) (MNXM1370983; chebi:29033), Fe, charge 2, SMILES [Fe+2]
- O2 (MNXM735438; chebi:15379), O2, charge 0, SMILES O=O
- H2O (WATER; mnx:WATER), H2O, charge 0, SMILES [H]O[H]

The same reaction in each source database:
- BiGG FISC (Ferritin iron-storage complex): 8 H+ + 4 [FeO(OH)] monomer = 4 Fe2+ mitochondria + 6 H2O H2O + O2 O2
